MNXR198771: short-chain acyl-CoA dehydrogenase

Reaction: butanoyl-CoA + FAD + 2 H(+) = FADH2 + but-2-enoyl-CoA
Mass and charge balanced.
Compounds:
- butanoyl-CoA (MNXM1104300; chebi:57371), C25H38N7O17P3S, charge -4, SMILES CCCC(=O)SCCNC(=O)CCNC(=O)[C@H](O)C(C)(C)COP(=O)([O-])OP(=O)([O-])OC[C@H]1O[C@@H](N2C=NC3=C2N=CN=C3N)[C@H](O)[C@@H]1OP(=O)([O-])[O-]
- FAD (MNXM1364149; chebi:57692), C27H33N9O15P2, charge 0, SMILES CC1=CC2=C(C=C1C)N(C[C@H](O)[C@H](O)[C@H](O)COP(=O)(O)OP(=O)(O)OC[C@H]1O[C@@H](N3C=NC4=C3N=CN=C4N)[C@H](O)[C@@H]1O)C1=NC(=O)NC(=O)C1=N2
- H(+) (MNXM1; mnx:PROTON), H, charge 1, SMILES [H+]
- FADH2 (MNXM1105762; chebi:58307), C27H33N9O15P2, charge -2, SMILES CC1=CC2=C(C=C1C)N(C[C@H](O)[C@H](O)[C@H](O)COP(=O)([O-])OP(=O)([O-])OC[C@H]1O[C@@H](N3C=NC4=C3N=CN=C4N)[C@H](O)[C@@H]1O)C1=C(N2)C(=O)NC(=O)N1
- but-2-enoyl-CoA (MNXM1363935; chebi:36926), C25H40N7O17P3S, charge 0, SMILES CC=CC(=O)SCCNC(=O)CCNC(=O)[C@H](O)C(C)(C)COP(=O)(O)OP(=O)(O)OC[C@H]1O[C@@H](N2C=NC3=C2N=CN=C3N)[C@H](O)[C@@H]1OP(=O)(O)O
EC numbers: 1.3.8.1 (short-chain acyl-CoA dehydrogenase); 1.3.8.4 (isovaleryl-CoA dehydrogenase); 1.3.8.7 (medium-chain acyl-CoA dehydrogenase)

The same reaction in each source database:
- SABIO-RK 1412: FAD + Butanoyl-CoA = Crotonoyl-CoA + FADH2
